SynGO synapse annotation of Adam10
Organism: Mus musculus
Type: Gene Ontology causal activity model
Rationale: Figure 2: "ADAM10 localization and activity influence spine morphology" Figure 3: "Timing of ADAM10-dependent effect on spine morphology" 8/11/2017 Pim - Recap: ADAM10 cleaves N-cadherin (a homophilic interactin pre and postsynaptic adhesion molecule). Mislocalization of ADAM10 with a TAT-fused competing peptide or inhibition of ADAM10 activity with TIMP-1 results in spine morphology changes and different synaptic transmission (AMPAR composition, AMPA activity) in vitro and in vivo. I think that the role of N-cadherin in this story is illustrated in a correlational rather than a experimental fashion. No effect on cell adhesion is shown.. Experimental description: Rat hippocampal cultures were used for the in vitro experiments. Literal: Hippocampal neuronal primary cultures were prepared from embryonic day 18-19 rat hippocampi as described previously (Piccoli et al., 2007). Literal: Animal treatment. Two-week-old mice (Charles River) received a single intraperitoneal injection of either TAT-Pro (3 nmol/g) or TAT-Ala peptide (3 nmol/g) diluted in sterile saline solution (Marcello et al., 2007).
Gene products: Adam10

Annotated activities:
1. activity of Adam10 [cell-based assay, confocal microscopy, pharmacological assay: PMID 21123580]
   part of: postsynapse organization (occurs in glutamatergic synapse (part of hippocampal formation)) [PMID 21123580]